MNXR158695: Enoyl Coenzyme A Hydratase

Reaction: 9 NADH + 10 acetyl-CoA + 7 FADH2 + 23 H(+) = 7 FAD + (11Z,14Z)-eicosadienoyl-CoA + 9 CoA + 9 NAD(+) + 9 H2O
Mass and charge balanced.
Compounds:
- NADH (MNXM10; chebi:57945), C21H27N7O14P2, charge -2, SMILES NC(=O)C1=CN([C@@H]2O[C@H](COP(=O)([O-])OP(=O)([O-])OC[C@H]3O[C@@H](N4C=NC5=C4N=CN=C5N)[C@H](O)[C@@H]3O)[C@@H](O)[C@H]2O)C=CC1
- acetyl-CoA (MNXM1104266; chebi:57288), C23H34N7O17P3S, charge -4, SMILES CC(=O)SCCNC(=O)CCNC(=O)[C@H](O)C(C)(C)COP(=O)([O-])OP(=O)([O-])OC[C@H]1O[C@@H](N2C=NC3=C2N=CN=C3N)[C@H](O)[C@@H]1OP(=O)([O-])[O-]
- FADH2 (MNXM1105762; chebi:58307), C27H33N9O15P2, charge -2, SMILES CC1=CC2=C(C=C1C)N(C[C@H](O)[C@H](O)[C@H](O)COP(=O)([O-])OP(=O)([O-])OC[C@H]1O[C@@H](N3C=NC4=C3N=CN=C4N)[C@H](O)[C@@H]1O)C1=C(N2)C(=O)NC(=O)N1
- H(+) (MNXM1; mnx:PROTON), H, charge 1, SMILES [H+]
- FAD (MNXM1364149; chebi:57692), C27H33N9O15P2, charge 0, SMILES CC1=CC2=C(C=C1C)N(C[C@H](O)[C@H](O)[C@H](O)COP(=O)(O)OP(=O)(O)OC[C@H]1O[C@@H](N3C=NC4=C3N=CN=C4N)[C@H](O)[C@@H]1O)C1=NC(=O)NC(=O)C1=N2
- (11Z,14Z)-eicosadienoyl-CoA (MNXM1371294; chebi:76410), C41H66N7O17P3S, charge -4, SMILES CCCCC/C=C\C/C=C\CCCCCCCCCC(=O)SCCNC(=O)CCNC(=O)[C@H](O)C(C)(C)COP(=O)([O-])OP(=O)([O-])OC[C@H]1O[C@@H](N2C=NC3=C2N=CN=C3N)[C@H](O)[C@@H]1OP(=O)([O-])[O-]
- CoA (MNXM727276; chebi:57287), C21H32N7O16P3S, charge -4, SMILES CC(C)(COP(=O)([O-])OP(=O)([O-])OC[C@H]1O[C@@H](N2C=NC3=C2N=CN=C3N)[C@H](O)[C@@H]1OP(=O)([O-])[O-])[C@@H](O)C(=O)NCCC(=O)NCCS
- NAD(+) (MNXM8; chebi:57540), C21H26N7O14P2, charge -1, SMILES NC(=O)C1=CC=C[N+]([C@@H]2O[C@H](COP(=O)([O-])OP(=O)([O-])OC[C@H]3O[C@@H](N4C=NC5=C4N=CN=C5N)[C@H](O)[C@@H]3O)[C@@H](O)[C@H]2O)=C1
- H2O (WATER; mnx:WATER), H2O, charge 0, SMILES [H]O[H]

The same reaction in each source database:
- BiGG HMR_3423 (Enoyl Coenzyme A Hydratase): 10 Acetyl-CoA + 7 Flavin adenine dinucleotide reduced + 9 H+ + 9 Nicotinamide adenine dinucleotide - reduced = 9 Coenzyme A + 7 Flavin adenine dinucleotide oxidized + 9 H2O H2O + 9 Nicotinamide adenine dinucleotide + Cis,cis-11,14-eicosadienoyl-CoA
- VMH HMR_3423: 9 Water + 9 Nicotinamide adenine dinucleotide + 9 Coenzyme A + 7 Flavin adenine dinucleotide oxidized + cis,cis-11,14-eicosadienoyl-CoA => 9 h + 9 Nicotinamide adenine dinucleotide - reduced + 10 Acetyl-CoA + 7 Flavin adenine dinucleotide reduced
